A pathway in Mus musculus.

How the pathway is wired (the order is not curated; it follows the arrows of the diagram):
1. Xenobiotic substrate is converted to Substrate-O-R (catalysed by Flavin monooxygenase, CYP450)
2. Xenobiotic substrate is converted to (Substrate-SH, Substrate-NH2, Substrate-OH) (catalysed by CYP450)
3. Substrate-O-R leads to Substrate=O (catalysed by Aldo-keto reductase)
4. Substrate=O is converted to Substrate-SG (catalysed by Glutathione transferase)
5. (Substrate-SH, Substrate-NH2, Substrate-OH) is converted to Substrate-Aa (catalysed by Amino acid acyltransferase)
6. (Substrate-SH, Substrate-NH2, Substrate-OH) is converted to Substrate-SO3H (catalysed by Sulfotransferase)
7. (Substrate-SH, Substrate-NH2, Substrate-OH) is converted to Substrate-Ac (catalysed by N-acetyltransferase)
8. (Substrate-SH, Substrate-NH2, Substrate-OH) is converted to Substrate-Gl (catalysed by Glucuronosyltransferase)
9. (Substrate-SH, Substrate-NH2, Substrate-OH) is converted to Substrate-CH3 (catalysed by Methyltransferase)

Also drawn, without a connecting line: Nat12 (Naa30):NAT1:NAT2:Nat6 (Naa80):Nat14:Nat5 (Naa20):Nat10:Nat9:Nat8l:Nat13 (Naa50):AC140307.3-1 (Naa40):NAT8 complex; Cyp4b1:Cyp39a1:Cyp27a1:CYP2D6:Cyp2u1:Cyp4f18:Cyp4x1:CYP2A7:Cyp4f39:CYP2B6:CYP2C19:Cyp24a1:CYP4F12:CYP27C1:CYP2A6:Cyp46a1:CYP2C9:Cyp4v3:CYP11B1:CYP2C18:CYP4F11:Cyp1a2:Cyp1b1:Cyp20a1:Cyp2s1:Cyp19a1:Cyp21a1:Cyp26c1:Cyp27b1:Cyp26b1:AC161058.2-1 (Cyp2w1):CYP3A7:Cyp7a1:CYP4F2:Cyp2f2:Cyp8b1:Cyp1a1:CYP11B2:CYP4Z1:Cyp7b1:Cyp11a1:CYP2C8:Cyp2r1:CYP4F8:CYP3A4:Cyp26a1:Cyp2e1:Cyp17a1:CYP3A43:CYP3A5:CYP2J2:CYP2A13:Cyp51 complex; Gpx1:Gpx2:Gpx3:Gpx4:Gpx5 complex; Fmo5:Fmo3:Fmo1:Fmo2:Fmo4 complex; Glyat:Baat:GLYATL1:GLYATL2 complex; UGT1A5:Ugt1a5:UGT1A7:UGT1A10:UGT2B4:UGT1A9:Ugt1a1:UGT2B7:UGT2A2:UGT2B15:UGT2B11:Ugt2a2:Ugt2a3:UGT1A6:UGT2B28:UGT2B17:Ugt1a10 (Ugt1a6a):Ugt1a2 complex; Tpmt:Hnmt:Inmt:Nnmt:Comt1 complex; Ephx1:Ephx2 complex; GSTA5:GSTA4:2xGstt2:Mgst2:GSTA1:GSTM4:Gsto1:Gstt1:Gstm7:Gstz1:Gstk1:GSTM5:Gstcd:GSTM1:GSTA3:Mgst1:GSTA2:GSTP1:Mgst3:Gsto2:Gstm5 complex; Akr7a5:AKR1C2:Akr1b3 (Akr1b1):AKR7A3:Akr1a4 (Akr1a1):AKR1C3:AKR1C4:AKR1C1:Kcnab1:Kcnab3:Kcnab2:AKR1B10:Akr1d1 complex; Ndst4:SULT1C2:Ndst2:Ndst3:Hs6st1:Hs3st1:HS3ST3A1:Chst7:Chst1:Chst3:Sult1b1:SULT1C4:Hs3st2:Sult1e1:SULT2A1:Hs6st2:Chst11:Chst9:SULT1C3:Gal3st4:Chst2:Gal3st1:Hs3st5:Gal3st3:Hs2st1:Sult4a1:Hs6st3:Ndst1:AC122521.4 (Chst13):Chst10:Sult1c2:4xSult1a1:Hs3st4:HS3ST3B1:Sult2b1 (Gm5897):2xChst5:Chst14:AC154274.1-1 (Sult6b1):Hs3st6:Chst4:GAL3ST2:Chst8:Chst12 complex; Gss; Gsr

Members (142): Gsta5, Cyp4b1, Ndst4, Gsta4, Akr7a5, Naa30, Nat1, Sult1c2, Ugt1a5, Nat2, Cyp39a1, Cyp27a1, Ndst2, Cyp2u1, Fmo5, Ndst3, Hs6st1, Gstt2, Cyp4f18, Cyp4x1, Hs3st1, Mgst2, Hs3st3a1, Cyp4f39, Gpx1, Chst7, Tpmt, Glyat, Hnmt, Baat, Fmo3, Chst1, Gsta1, Cyp24a1, Chst3, Ugt1a10, Sult1b1, Ugt1a9, Cyp46a1, Cyp4v3, Naa80, Gstm4, Gpx2, Cyp11b1, Ugt1a1, Cyp1a2, Akr1b1, Hs3st2, Nat14, Gpx3, Cyp1b1, Gsto1, Cyp20a1, Cyp2s1, Sult1e1, Cyp19a1, Cyp21a1, Cyp26c1, Sult2a1, Hs6st2, Cyp27b1, Cyp26b1, Gstt1, Akr1a1, Fmo1, Naa20, Ugt2a2, Inmt, Nnmt, Gstm7, Cyp2w1, Nat10, Chst11, Chst9, Gal3st4, Cyp7a1, Gstz1, Chst2, Cyp2f2, Gal3st1, Hs3st5, Gstk1, Gal3st3, Hs2st1, Cyp8b1, Cyp1a1, Gsr, Sult4a1, Hs6st3, Cyp11b2, Gstm5, Ndst1, Kcnab1, Gstcd, Chst13, Cyp7b1, Cyp11a1, Ugt2a3, Chst10, Ephx1, Nat9, Nat8l, Sult1a1, Naa50, Hs3st4, Gpx4, Cyp2r1, Hs3st3b1, Gm5897, Gss, Gpx5, Ephx2, Chst5, Gstm1, Kcnab3, Fmo2, Gsta3, Kcnab2, Naa40, Fmo4, Cyp26a1, Cyp2e1, Chst14, Sult6b1, Hs3st6, Cyp17a1, Chst4, Mgst1, Akr1b10, Nat8, Ugt1a6a, Gsta2, Gstp1, Comt, Ugt1a2, Mgst3, Akr1d1, Gsto2, Gal3st2, Chst8, Cyp51, Chst12

Compounds: Substrate-SH (CHEBI:29256), Substrate-NH2 (CHEBI:50047), Substrate=O (CHEBI:36586), Substrate-Aa, Substrate-CH3, Substrate-O-R (CHEBI:25698), Substrate-Ac, Substrate-OH (CHEBI:30879), Substrate-Gl, Substrate-SO3H, Substrate-SG, Xenobiotic substrate

Pathway name: Metapathway biotransformation
Organism: Mus musculus. WikiPathways WP1251.
This pathway was inferred from Homo sapiens pathway WP702(r29945)] with a 64% conversion rate.
Classified as: cellular detoxification pathway

Biotransformation is the chemical modification (or modifications) made by an organism on a chemical compound. If this modification ends in mineral compounds like CO₂, NH4+, or H₂O, the biotransformation is called mineralisation.

Diagram labels: Cytochrome P450; Flavin monooxygenases; N-acetyltransferases; Amino acid acyl transferases; Epoxide hydrolases; Sulfotransferases; Glucuronosyltransferases; Glutathione transferases; Aldo-keto reductases; Glutathione peroxidases; Methyltransferases; Glutathione reductase; Glutathione synthetase; Oxidation; Glutathione conjugation; Electrophiles; Amino acid conjugation; Sulfation; Nucleophiles; Acetylation; Reduction Hydrolysis; Glucuronidation; Methylation